LUBAC ubiquitin ligase complex
Organism: Homo sapiens
Complex Portal accession: CPX-1877
Also called: Linear ubiquitin chain assembly complex
Assembly: Heterotrimer

Catalyzes the synthesis of linear ubiquitin chains, conjugating linear polyubiquitin chains through the N-terminal Met of ubiquitin and linking to substrates. Plays a key role in inflammatory response through the activation of NF-kappa-B and inflammsone activation, protection from programmed cell death and autophagy.

Properties: MW of approximately 600 kDa suggests a heteromultimeric assembly of its subunits. RNF31 transfers ubiquitin from the E2 carrying ubiquitin at its RING1 zinc-finger domain to a specific Cys residue (Cys-885) in the RING2 zinc-finger atypical domain. It then catalyzes the formation of a peptide bond between the C-terminal carboxyl group of ubiquitin on Cys-885 and the alpha-amino group of the acceptor ubiquitin, which is recognized by its linear ubiquitin chain-determining domain (IPR041031). Binding of SHARPIN or RBCK1 to RNF31 drives conformational changes in the UBA domain (IPR015940) of RNF31, which in turn allosterically re-arranges the relative orientation between UBA and the linear ubiquitin chain-determining domain, thereby facilitating the E2 loading of this domain and enhancing the catalytic activity of the complex.

Gene Ontology: ubiquitin binding (GO:0043130); LUBAC complex (GO:0071797); ubiquitin-protein transferase activity (GO:0004842)

Components:
- RNF31 (E3 ubiquitin-protein ligase RNF31, UniProt Q96EP0), 1 copy
- RBCK1 (RanBP-type and C3HC4-type zinc finger-containing protein 1, UniProt Q9BYM8), 1 copy
- SHARPIN (Sharpin, UniProt Q9H0F6), 1 copy

EC: 2.3.2.31
Reactome: R-HSA-5357865
PDB structures: 5X0W, 4DBG
ChEMBL targets: CHEMBL4296109
hu.MAP: huMAP3_03056.1, huMAP3_07916.1
Evidence: physical interaction evidence used in manual assertion (ECO:0000353); intact:EBI-15917698
References: PMID 19136968, PMID 17006537, PMID 33692228